Doxorubicin (part 5 of 10)
Mus musculus, Comparative Toxicogenomics Database, MeSH D004317

- MMP9 gene mutant form results in decreased susceptibility to Doxorubicin (PMID 20407279)
- SIRT1 protein affects the reaction [Doxorubicin results in increased expression of MMP9 protein] (PMID 37030624)
- SRT1720 inhibits the reaction [Doxorubicin results in increased expression of MMP9 protein] (PMID 37030624)
- tetrakis(N-methyl-4-pyridiniumyl)porphine manganese(III) complex inhibits the reaction [Doxorubicin results in increased expression of MMP9 mRNA] (PMID 19286953)
- [Doxorubicin co-treated with Dexrazoxane] results in increased expression of MMUT mRNA (PMID 26873546)
- [Doxorubicin co-treated with Dexrazoxane] results in increased expression of MPC2 mRNA (PMID 26873546)
- [Doxorubicin co-treated with Dexrazoxane] results in increased expression of MRPL3 mRNA (PMID 26873546)
- [Doxorubicin co-treated with Dexrazoxane] results in increased expression of MRPL50 mRNA (PMID 26873546)
- MT1 affects the reaction [Doxorubicin results in increased expression of PRDX1 mRNA] (PMID 21463615)
- MT1 affects the reaction [Doxorubicin results in increased expression of PRDX1 protein] (PMID 21463615)
- MT1 affects the reaction [Doxorubicin results in increased expression of PRDX2 mRNA] (PMID 21463615)
- MT1 affects the reaction [Doxorubicin results in increased expression of PRDX2 protein] (PMID 21463615)
- MT1 affects the reaction [Doxorubicin results in increased expression of PRDX3 mRNA] (PMID 21463615)
- MT1 affects the reaction [Doxorubicin results in increased expression of PRDX3 protein] (PMID 21463615)
- MT1 affects the reaction [Doxorubicin results in increased expression of PRDX5 mRNA] (PMID 21463615)
- MT1 affects the reaction [Doxorubicin results in increased expression of PRDX5 protein] (PMID 21463615)
- MT1 affects the reaction [Doxorubicin results in increased expression of PRDX6 mRNA] (PMID 21463615)
- MT1 affects the reaction [Doxorubicin results in increased expression of PRDX6 protein] (PMID 21463615)
- MT1 affects the reaction [Doxorubicin results in increased expression of SOD1 protein] (PMID 21463615)
- [MT1 protein co-treated with MT2 protein] affects the reaction [Acetylcysteine affects the susceptibility to Doxorubicin] (PMID 20600803)
- [MT1 protein co-treated with MT2 protein] affects the reaction [Glutathione affects the susceptibility to Doxorubicin] (PMID 20600803)
- [MT1 protein co-treated with MT2 protein] affects the susceptibility to Doxorubicin (PMID 20600803, 21040762)
- [[MT1 protein co-treated with MT2 protein] affects the susceptibility to Doxorubicin] which affects the expression of NFE2L2 mRNA (PMID 21040762)
- [[MT1 protein co-treated with MT2 protein] affects the susceptibility to Doxorubicin] which affects the expression of NR4A1 mRNA (PMID 21040762)
- [[MT1 protein co-treated with MT2 protein] affects the susceptibility to Doxorubicin] which affects the expression of OSMR mRNA (PMID 21040762)
- [[MT1 protein co-treated with MT2 protein] affects the susceptibility to Doxorubicin] which affects the expression of PDLIM5 mRNA (PMID 21040762)
- [[MT1 protein co-treated with MT2 protein] affects the susceptibility to Doxorubicin] which affects the expression of PF4 mRNA (PMID 21040762)
- [[MT1 protein co-treated with MT2 protein] affects the susceptibility to Doxorubicin] which affects the expression of PLA2G5 mRNA (PMID 21040762)
- [[MT1 protein co-treated with MT2 protein] affects the susceptibility to Doxorubicin] which affects the expression of POLA1 mRNA (PMID 21040762)
- [[MT1 protein co-treated with MT2 protein] affects the susceptibility to Doxorubicin] which affects the expression of POLE4 mRNA (PMID 21040762)
- [[MT1 protein co-treated with MT2 protein] affects the susceptibility to Doxorubicin] which affects the expression of PPM1A mRNA (PMID 21040762)
- [[MT1 protein co-treated with MT2 protein] affects the susceptibility to Doxorubicin] which affects the expression of RALA mRNA (PMID 21040762)
- [[MT1 protein co-treated with MT2 protein] affects the susceptibility to Doxorubicin] which affects the expression of RIOK3 mRNA (PMID 21040762)
- [[MT1 protein co-treated with MT2 protein] affects the susceptibility to Doxorubicin] which affects the expression of RPA3 mRNA (PMID 21040762)
- [[MT1 protein co-treated with MT2 protein] affects the susceptibility to Doxorubicin] which affects the expression of S100A8 mRNA (PMID 21040762)
- [[MT1 protein co-treated with MT2 protein] affects the susceptibility to Doxorubicin] which affects the expression of S100A9 mRNA (PMID 21040762)
- [[MT1 protein co-treated with MT2 protein] affects the susceptibility to Doxorubicin] which affects the expression of SDC1 mRNA (PMID 21040762)
- [[MT1 protein co-treated with MT2 protein] affects the susceptibility to Doxorubicin] which affects the expression of SERPINA3N mRNA (PMID 21040762)
- [[MT1 protein co-treated with MT2 protein] affects the susceptibility to Doxorubicin] which affects the expression of SERPINE1 mRNA (PMID 21040762)
- [[MT1 protein co-treated with MT2 protein] affects the susceptibility to Doxorubicin] which affects the expression of SFRP2 mRNA (PMID 21040762)
- [[MT1 protein co-treated with MT2 protein] affects the susceptibility to Doxorubicin] which affects the expression of SLC10A6 mRNA (PMID 21040762)
- [[MT1 protein co-treated with MT2 protein] affects the susceptibility to Doxorubicin] which affects the expression of SLC2A1 mRNA (PMID 21040762)
- [[MT1 protein co-treated with MT2 protein] affects the susceptibility to Doxorubicin] which affects the expression of SOCS3 mRNA (PMID 21040762)
- [[MT1 protein co-treated with MT2 protein] affects the susceptibility to Doxorubicin] which affects the expression of SORBS1 mRNA (PMID 21040762)
- [[MT1 protein co-treated with MT2 protein] affects the susceptibility to Doxorubicin] which affects the expression of STAT3 mRNA (PMID 21040762)
- [[MT1 protein co-treated with MT2 protein] affects the susceptibility to Doxorubicin] which affects the expression of TENT5B mRNA (PMID 21040762)
- [[MT1 protein co-treated with MT2 protein] affects the susceptibility to Doxorubicin] which affects the expression of TGFBR2 mRNA (PMID 21040762)
- [[MT1 protein co-treated with MT2 protein] affects the susceptibility to Doxorubicin] which affects the expression of TIMM8A1 mRNA (PMID 21040762)
- [[MT1 protein co-treated with MT2 protein] affects the susceptibility to Doxorubicin] which affects the expression of UCP3 mRNA (PMID 21040762)
- [[MT1 protein co-treated with MT2 protein] affects the susceptibility to Doxorubicin] which affects the expression of WIF1 mRNA (PMID 21040762)
- [[MT1 protein co-treated with MT2 protein] affects the susceptibility to Doxorubicin] which affects the expression of XDH mRNA (PMID 21040762)
- [[MT1 protein co-treated with MT2 protein] affects the susceptibility to Doxorubicin] which affects the expression of ZBTB16 mRNA (PMID 21040762)
- [[MT1 protein co-treated with MT2 protein] affects the susceptibility to Doxorubicin] which affects the expression of ZFP709 mRNA (PMID 21040762)
- MT1 protein results in decreased susceptibility to Doxorubicin (PMID 21463615)
- Folic Acid inhibits the reaction [Doxorubicin results in increased expression of MT2 mRNA] (PMID 28608983)
- MT2 affects the reaction [Doxorubicin results in increased expression of PRDX1 mRNA] (PMID 21463615)
- MT2 affects the reaction [Doxorubicin results in increased expression of PRDX1 protein] (PMID 21463615)
- MT2 affects the reaction [Doxorubicin results in increased expression of PRDX2 mRNA] (PMID 21463615)
- MT2 affects the reaction [Doxorubicin results in increased expression of PRDX2 protein] (PMID 21463615)
- MT2 affects the reaction [Doxorubicin results in increased expression of PRDX3 mRNA] (PMID 21463615)
- MT2 affects the reaction [Doxorubicin results in increased expression of PRDX3 protein] (PMID 21463615)
- MT2 affects the reaction [Doxorubicin results in increased expression of PRDX5 mRNA] (PMID 21463615)
- MT2 affects the reaction [Doxorubicin results in increased expression of PRDX5 protein] (PMID 21463615)
- MT2 affects the reaction [Doxorubicin results in increased expression of PRDX6 mRNA] (PMID 21463615)
- MT2 affects the reaction [Doxorubicin results in increased expression of PRDX6 protein] (PMID 21463615)
- MT2 affects the reaction [Doxorubicin results in increased expression of SOD1 protein] (PMID 21463615)
- MT2 protein results in decreased susceptibility to Doxorubicin (PMID 21463615)
- [Doxorubicin co-treated with MT2A protein] results in decreased expression of PDHB protein (PMID 16144979)
- [Doxorubicin co-treated with MT2A protein] results in decreased expression of TPM1 protein (PMID 16144979)
- [Doxorubicin co-treated with MT2A protein] results in decreased expression of VIM protein (PMID 16144979)
- [Doxorubicin co-treated with MT2A protein] results in increased expression of PRDX6 protein (PMID 16144979)
- [Doxorubicin co-treated with MT2A protein] results in increased expression of TNNT2 protein (PMID 16144979)
- MT2A protein results in decreased susceptibility to Doxorubicin (PMID 16144979, 9294117)
- corosolic acid inhibits the reaction [Doxorubicin results in increased phosphorylation of MTOR protein] (PMID 34296331)
- Doxorubicin results in decreased activity of and results in decreased phosphorylation of MTOR protein (PMID 19103993)
- MTOR protein results in decreased susceptibility to Doxorubicin (PMID 19103993)
- OTUD7B protein inhibits the reaction [Doxorubicin results in decreased phosphorylation of MTOR protein] (PMID 36639017)
- SC-66 compound inhibits the reaction [SIRT4 protein inhibits the reaction [Doxorubicin results in decreased phosphorylation of MTOR protein]] (PMID 35134463)
- Sirolimus inhibits the reaction [SIRT4 protein inhibits the reaction [Doxorubicin results in decreased phosphorylation of MTOR protein]] (PMID 35134463)
- SIRT4 protein inhibits the reaction [Doxorubicin results in decreased phosphorylation of MTOR protein] (PMID 35134463)
- Doxorubicin promotes the reaction [AZD 6244 results in decreased expression of MYC protein] (PMID 17876044)
- sodium nitrate inhibits the reaction [Doxorubicin results in decreased expression of MYH6 protein] (PMID 21251210)
- [Dexamethasone co-treated with Doxorubicin] results in increased expression of MYH7 mRNA (PMID 19596060)
- Mifepristone inhibits the reaction [[Dexamethasone co-treated with Doxorubicin] results in increased expression of MYH7 mRNA] (PMID 19596060)
- PRKN protein affects the reaction [Doxorubicin results in increased expression of MYH7 mRNA] (PMID 32434049)
- [Dexamethasone co-treated with Doxorubicin] results in increased expression of MYL2 mRNA (PMID 19596060)
- Dexamethasone inhibits the reaction [[Verapamil co-treated with Doxorubicin] results in decreased expression of MYL2 mRNA] (PMID 19596060)
- Mifepristone inhibits the reaction [[Dexamethasone co-treated with Doxorubicin] results in increased expression of MYL2 mRNA] (PMID 19596060)
- Mifepristone inhibits the reaction [Dexamethasone inhibits the reaction [[Verapamil co-treated with Doxorubicin] results in decreased expression of MYL2 mRNA]] (PMID 19596060)
- [sodium nitrate co-treated with Doxorubicin] results in decreased expression of MYL2 protein (PMID 21251210)
- sodium nitrate inhibits the reaction [Doxorubicin results in increased expression of MYL2 protein] (PMID 21251210)
- [Verapamil co-treated with Doxorubicin] results in decreased expression of MYL2 mRNA (PMID 19596060)
- sodium nitrate inhibits the reaction [Doxorubicin results in increased expression of MYL3 protein] (PMID 21251210)
- sodium nitrate inhibits the reaction [Doxorubicin results in increased expression of MYOZ2 protein] (PMID 21251210)
- [Doxorubicin co-treated with Folic Acid] results in increased expression of NAA30 mRNA (PMID 28608983)
- [Doxorubicin co-treated with Dexrazoxane] results in increased expression of NADK2 mRNA (PMID 26873546)
- GSK2795039 inhibits the reaction [Doxorubicin results in increased expression of NCF1 protein] (PMID 36764612)
- GSK2795039 inhibits the reaction [Doxorubicin results in increased expression of NCF2 protein] (PMID 36764612)
- Doxorubicin results in decreased ubiquitination of and results in increased expression of NCOA4 protein (PMID 36195186)
- protosappanin A inhibits the reaction [Doxorubicin results in decreased expression of NCOA4 protein] (PMID 38984448)
- [Doxorubicin co-treated with Dexrazoxane] results in increased expression of NDUFA10 mRNA (PMID 26873546)
- [Doxorubicin co-treated with Dexrazoxane] results in increased expression of NDUFA2 mRNA (PMID 26873546)
- [Doxorubicin co-treated with Dexrazoxane] results in increased expression of NDUFA8 mRNA (PMID 26873546)
- [Doxorubicin co-treated with Dexrazoxane] results in decreased expression of NDUFAF1 mRNA (PMID 26873546)
- [Doxorubicin co-treated with Dexrazoxane] results in increased expression of NDUFB4 mRNA (PMID 26873546)
- [Doxorubicin co-treated with Dexrazoxane] results in increased expression of NDUFS2 mRNA (PMID 26873546)
- [Doxorubicin co-treated with Dexrazoxane] results in increased expression of NDUFS4 mRNA (PMID 26873546)
- [Doxorubicin co-treated with Dexrazoxane] results in increased expression of NDUFV1 mRNA (PMID 26873546)
- Acetylcysteine inhibits the reaction [Doxorubicin results in decreased expression of NFE2L2 mRNA] (PMID 29061315)
- Acetylcysteine inhibits the reaction [Doxorubicin results in decreased expression of NFE2L2 protein] (PMID 29061315)
- Doxorubicin affects the expression of and affects the localization of NFE2L2 protein (PMID 29775573)
- Doxorubicin inhibits the reaction [Lovastatin results in increased expression of NFE2L2 mRNA] (PMID 22712078)
- Genistein inhibits the reaction [Doxorubicin results in decreased expression of NFE2L2 protein] (PMID 30734460)
- indole-3-carbinol inhibits the reaction [Doxorubicin affects the expression of and affects the localization of NFE2L2 protein] (PMID 29775573)
- Lovastatin inhibits the reaction [Doxorubicin results in increased expression of NFE2L2 mRNA] (PMID 28710503)
- Micafungin inhibits the reaction [Doxorubicin results in decreased expression of NFE2L2 protein] (PMID 39089415)
- Micafungin inhibits the reaction [Doxorubicin results in increased ubiquitination of NFE2L2 protein] (PMID 39089415)
- naringin inhibits the reaction [Doxorubicin results in decreased expression of NFE2L2 protein] (PMID 36811345)
- [NFE2L2 affects the susceptibility to sulforaphane] which affects the susceptibility to Doxorubicin (PMID 19303893)
- NSC 23766 inhibits the reaction [Doxorubicin results in increased expression of NFE2L2 mRNA] (PMID 28710503)
- SIRT1 protein affects the reaction [Doxorubicin results in decreased expression of NFE2L2 protein] (PMID 36811345)
- SIRT1 protein affects the reaction [naringin inhibits the reaction [Doxorubicin results in decreased expression of NFE2L2 protein]] (PMID 36811345)
- Nanotubes, Carbon promotes the reaction [Doxorubicin results in increased expression of NFKBIA protein modified form] (PMID 32068018)
- [Doxorubicin co-treated with Folic Acid] results in increased expression of NKRF mRNA (PMID 28608983)
- ferric nitrilotriacetate inhibits the reaction [Doxorubicin results in increased expression of NOS2 mRNA] (PMID 12490132)
- ferric nitrilotriacetate inhibits the reaction [Doxorubicin results in increased expression of NOS2 protein] (PMID 12490132)
- indole-3-carbinol inhibits the reaction [Doxorubicin results in increased expression of NOS2 protein] (PMID 29775573)
- Nanotubes, Carbon promotes the reaction [Doxorubicin results in increased expression of NOS2 mRNA] (PMID 32068018)
- NOS2 protein results in decreased susceptibility to Doxorubicin (PMID 19286953)
- NOS2 protein results in increased susceptibility to Doxorubicin (PMID 12591762)
- TNF protein promotes the reaction [[Doxorubicin co-treated with Nanotubes, Carbon] results in increased expression of NOS2 mRNA] (PMID 32068018)
- tricarbonyldichlororuthenium (II) dimer inhibits the reaction [Doxorubicin results in increased expression of NOS2 mRNA] (PMID 21443895)
- [Vancomycin co-treated with Neomycin co-treated with Cilastatin, Imipenem Drug Combination] inhibits the reaction [Doxorubicin results in increased expression of NOS2 mRNA] (PMID 32068018)
- [Vancomycin co-treated with Neomycin co-treated with Cilastatin, Imipenem Drug Combination] inhibits the reaction [Nanotubes, Carbon promotes the reaction [Doxorubicin results in increased expression of NOS2 mRNA]] (PMID 32068018)
- Doxorubicin results in decreased phosphorylation of and results in increased glutathionylation of NOS3 protein (PMID 28608983)
- Folic Acid inhibits the reaction [Doxorubicin results in decreased phosphorylation of and results in increased glutathionylation of NOS3 protein] (PMID 28608983)
- NOS3 protein affects the reaction [Doxorubicin results in increased abundance of Reactive Oxygen Species] (PMID 17638931)
- NOS3 protein affects the susceptibility to Doxorubicin (PMID 17638931)
- NOS3 protein results in decreased susceptibility to Doxorubicin (PMID 12591762)
- NOS3 protein results in increased susceptibility to Doxorubicin (PMID 19308358)
- Dexrazoxane inhibits the reaction [Doxorubicin results in increased expression of NOTCH1 protein] (PMID 30517846)
- rhodioloside inhibits the reaction [Doxorubicin results in increased expression of NOX1 mRNA] (PMID 24072175)
- corosolic acid inhibits the reaction [Doxorubicin results in increased expression of NOX4 mRNA] (PMID 34296331)
- 2,3,5,4'-tetrahydroxystilbene 2-O-glucopyranoside inhibits the reaction [Doxorubicin results in decreased expression of NPHS2 mRNA] (PMID 29064158)
- 2,3,5,4'-tetrahydroxystilbene 2-O-glucopyranoside inhibits the reaction [Doxorubicin results in decreased expression of NPHS2 protein] (PMID 29064158)
- [Dexamethasone co-treated with Doxorubicin] results in increased expression of NPPA mRNA (PMID 19596060)
- Fenofibrate inhibits the reaction [Doxorubicin results in decreased expression of NPPA mRNA] (PMID 17531194)
- Folic Acid inhibits the reaction [Doxorubicin results in increased expression of NPPA mRNA] (PMID 28608983)
- Lovastatin inhibits the reaction [Doxorubicin results in increased expression of NPPA mRNA] (PMID 28710503)
- Mifepristone inhibits the reaction [[Dexamethasone co-treated with Doxorubicin] results in increased expression of NPPA mRNA] (PMID 19596060)
- NSC 23766 inhibits the reaction [Doxorubicin results in increased expression of NPPA mRNA] (PMID 28710503)
- Resveratrol inhibits the reaction [Doxorubicin results in increased expression of NPPA protein] (PMID 23695218)
- STAT3 protein promotes the reaction [Doxorubicin results in increased expression of NPPA mRNA] (PMID 10618415)
- Folic Acid inhibits the reaction [Doxorubicin results in increased expression of NPPB mRNA] (PMID 28608983)
- PRKN protein affects the reaction [Doxorubicin results in increased expression of NPPB mRNA] (PMID 32434049)
- qiangxin inhibits the reaction [Doxorubicin results in increased expression of NPPB protein] (PMID 36805482)
- Genistein inhibits the reaction [Doxorubicin results in decreased expression of NQO1 protein] (PMID 30734460)
- indole-3-carbinol inhibits the reaction [Doxorubicin results in decreased expression of NQO1 protein] (PMID 29775573)
- beta-lapachone inhibits the reaction [Doxorubicin results in decreased expression of NR1H4 protein] (PMID 37867446)
- NR1I3 protein results in increased susceptibility to Doxorubicin (PMID 21557330)
- NRG1 protein affects the reaction [Doxorubicin affects the phosphorylation of RPS6KB1 protein] (PMID 15833803)
- NRG1 protein affects the reaction [Doxorubicin results in decreased expression of TNNC1 protein] (PMID 19801490)
- NRG1 protein affects the reaction [Doxorubicin results in decreased expression of TNNI3 protein] (PMID 19801490)
- NRG1 protein affects the reaction [Doxorubicin results in decreased expression of TNNT2 protein] (PMID 19801490)
- NRG1 protein affects the susceptibility to Doxorubicin (PMID 19801490)
- [Doxorubicin co-treated with Dexrazoxane] results in increased expression of OGDH mRNA (PMID 26873546)
- [Doxorubicin co-treated with Folic Acid] results in increased expression of OR5M3B mRNA (PMID 28608983)
- [Doxorubicin co-treated with Folic Acid] results in increased expression of OR5P66 mRNA (PMID 28608983)
- [Doxorubicin co-treated with Folic Acid] results in increased expression of OR6F1 mRNA (PMID 28608983)
- [Doxorubicin co-treated with Folic Acid] results in increased expression of OR8K20 mRNA (PMID 28608983)
- OTUD7B protein inhibits the reaction [Doxorubicin results in decreased expression of SQSTM1 protein] (PMID 36639017)
- Sirolimus inhibits the reaction [OTUD7B protein inhibits the reaction [Doxorubicin results in decreased expression of SQSTM1 protein]] (PMID 36639017)
- 5,10,15,20-tetrakis(N-methyl-4'-pyridyl)porphyrinato-iron(III) inhibits the reaction [Doxorubicin results in increased activity of PARP1 protein] (PMID 19286953)
- [Doxorubicin co-treated with Curcumin] results in increased cleavage of PARP1 protein (PMID 18006147)
- Doxorubicin promotes the reaction [AZD 6244 results in increased cleavage of PARP1 protein] (PMID 17876044)
- epalrestat analog inhibits the reaction [Doxorubicin results in increased cleavage of PARP1 protein] (PMID 37257577)
- epalrestat inhibits the reaction [Doxorubicin results in increased cleavage of PARP1 protein] (PMID 37257577)
- PARP1 protein affects the susceptibility to Doxorubicin (PMID 11861791)
- PARP1 protein results in increased uptake of Doxorubicin (PMID 15861398)
- Silymarin inhibits the reaction [Doxorubicin results in increased expression of PARP1 protein] (PMID 20144634)
- STAT3 gene mutant form promotes the reaction [Doxorubicin results in increased cleavage of PARP1 protein] (PMID 24812279)
- [STAT3 gene mutant form results in increased susceptibility to Doxorubicin] which results in increased cleavage of PARP1 protein (PMID 24812279)
- tetrakis(N-methyl-4-pyridiniumyl)porphine manganese(III) complex inhibits the reaction [Doxorubicin results in increased activity of PARP1 protein] (PMID 19286953)
- TRP53 protein mutant form affects the reaction [Doxorubicin results in increased cleavage of PARP1 protein] (PMID 24812279)
- Verapamil inhibits the reaction [PARP1 gene mutant form results in decreased uptake of Doxorubicin] (PMID 15861398)
- [Doxorubicin co-treated with Dexrazoxane] results in decreased expression of PDCD1 mRNA (PMID 26873546)
- [Doxorubicin co-treated with Dexrazoxane] results in increased expression of PDCD6 mRNA (PMID 26873546)
- [Doxorubicin co-treated with Dexrazoxane] results in increased expression of PDK1 mRNA (PMID 26873546)
- 6-chloro-2,3,4,9-tetrahydro-1H-carbazole-1-carboxamide inhibits the reaction [Resveratrol inhibits the reaction [Doxorubicin results in increased expression of PDK4 protein]] (PMID 26450947)
- corosolic acid inhibits the reaction [Doxorubicin results in decreased expression of PDK4 mRNA] (PMID 34296331)
- Resveratrol inhibits the reaction [Doxorubicin results in increased expression of PDK4 protein] (PMID 26450947)
- SIRT6 protein inhibits the reaction [Doxorubicin results in increased expression of PDK4 mRNA] (PMID 38395252)
- sirtinol inhibits the reaction [Resveratrol inhibits the reaction [Doxorubicin results in increased expression of PDK4 protein]] (PMID 26450947)
- 6-chloro-2,3,4,9-tetrahydro-1H-carbazole-1-carboxamide inhibits the reaction [Resveratrol inhibits the reaction [Doxorubicin results in decreased expression of PDPK1 protein]] (PMID 26450947)
- Resveratrol inhibits the reaction [Doxorubicin results in decreased expression of PDPK1 protein] (PMID 26450947)
- sirtinol inhibits the reaction [Resveratrol inhibits the reaction [Doxorubicin results in decreased expression of PDPK1 protein]] (PMID 26450947)
- 3,8-dihydroxy-6H-dibenzo(b,d)pyran-6-one inhibits the reaction [Doxorubicin results in decreased expression of PINK1 protein] (PMID 39725191)
- sodium nitrate inhibits the reaction [Doxorubicin results in increased expression of PKM protein] (PMID 21251210)
- fuzi drug herbal inhibits the reaction [Doxorubicin results in increased expression of PLA2G4C mRNA] (PMID 36587877)
- [Huang Qi co-treated with fuzi drug herbal] inhibits the reaction [Doxorubicin results in increased expression of PLA2G4C mRNA] (PMID 36587877)
- Huang Qi inhibits the reaction [Doxorubicin results in increased expression of PLA2G4C mRNA] (PMID 36587877)
- PLCD1 protein affects the susceptibility to Doxorubicin (PMID 16618758)
- TNFRSF1A protein affects the reaction [Doxorubicin affects the expression of PLCD1 mRNA] (PMID 16618758)
- TNFRSF1A protein affects the reaction [Doxorubicin affects the expression of PLCD1 protein] (PMID 16618758)
- TNFRSF1B protein affects the reaction [Doxorubicin affects the expression of PLCD1 mRNA] (PMID 16618758)
- TNFRSF1B protein affects the reaction [Doxorubicin affects the expression of PLCD1 protein] (PMID 16618758)
- Lovastatin inhibits the reaction [Doxorubicin results in increased expression of PPARGC1A mRNA] (PMID 28710503)
- NSC 23766 inhibits the reaction [Doxorubicin results in increased expression of PPARGC1A mRNA] (PMID 28710503)
- [Doxorubicin co-treated with Dexrazoxane] results in increased expression of PPM1K mRNA (PMID 26873546)
- sodium nitrate inhibits the reaction [Doxorubicin results in increased expression of PRDX3 protein] (PMID 21251210)
- SIRT6 gene mutant form promotes the reaction [Doxorubicin results in increased expression of PRDX5 mRNA] (PMID 34713381)
- sodium nitrate inhibits the reaction [Doxorubicin results in decreased expression of PRDX5 protein] (PMID 21251210)
- Doxorubicin inhibits the reaction [Quercetin results in decreased expression of PRKCA protein] (PMID 15538571)
- 3,8-dihydroxy-6H-dibenzo(b,d)pyran-6-one inhibits the reaction [Doxorubicin results in decreased expression of PRKN protein] (PMID 39725191)
- [Doxorubicin co-treated with Folic Acid] results in increased expression of PRLR mRNA (PMID 28608983)
- PRMT7 protein results in decreased susceptibility to Doxorubicin (PMID 15699352)
- PSMB10 protein inhibits the reaction [Doxorubicin results in increased expression of TP53 protein] (PMID 25896364)
- PSMB8 protein inhibits the reaction [Doxorubicin results in increased expression of TP53 protein] (PMID 25896364)
- PSMB9 protein inhibits the reaction [Doxorubicin results in increased expression of TP53 protein] (PMID 25896364)
- [Doxorubicin co-treated with PTGS2 protein] results in increased expression of PTGER4 mRNA (PMID 19643929)
- [Doxorubicin co-treated with PTGS2 protein] results in increased expression of PTGER4 protein (PMID 19643929)
- [Doxorubicin co-treated with PTGS2 protein] results in increased expression of TBXA2R mRNA (PMID 19643929)
- [Doxorubicin co-treated with PTGS2 protein] results in increased expression of TBXA2R protein (PMID 19643929)
- Doxorubicin promotes the reaction [Harmaline results in decreased expression of PTGS2 mRNA] (PMID 35963316)
- ferrostatin-1 inhibits the reaction [Doxorubicin results in increased expression of PTGS2 mRNA] (PMID 38573338)
- ferrostatin-1 inhibits the reaction [Doxorubicin results in increased expression of PTGS2 protein] (PMID 38573338)
- fuzi drug herbal inhibits the reaction [Doxorubicin results in increased expression of PTGS2 mRNA] (PMID 36587877)
- [Huang Qi co-treated with fuzi drug herbal] inhibits the reaction [Doxorubicin results in increased expression of PTGS2 mRNA] (PMID 36587877)
- Huang Qi inhibits the reaction [Doxorubicin results in increased expression of PTGS2 mRNA] (PMID 36587877)
- Iloprost inhibits the reaction [PTGS2 gene mutant form promotes the reaction [Doxorubicin results in increased expression of STK17B mRNA]] (PMID 16617129)
- indole-3-carbinol inhibits the reaction [Doxorubicin results in increased expression of PTGS2 protein] (PMID 29775573)
- naringin inhibits the reaction [Doxorubicin results in decreased expression of PTGS2 protein] (PMID 36811345)
- protosappanin A inhibits the reaction [Doxorubicin results in increased expression of PTGS2 mRNA] (PMID 38984448)
- protosappanin A inhibits the reaction [Doxorubicin results in increased expression of PTGS2 protein] (PMID 38984448)
- PTGS2 gene mutant form promotes the reaction [Doxorubicin results in increased expression of STK17B mRNA] (PMID 16617129)
- PTGS2 protein affects the susceptibility to Doxorubicin (PMID 16617129)
- sodium nitrate inhibits the reaction [Doxorubicin results in decreased expression of PYGB protein] (PMID 21251210)
- sodium nitrate inhibits the reaction [Doxorubicin results in increased expression of PYGM protein] (PMID 21251210)
- RAB10 protein inhibits the reaction [Doxorubicin results in decreased activity of SOD1 protein] (PMID 36309171)
- RAB10 protein inhibits the reaction [Doxorubicin results in increased cleavage of RAB10 protein] (PMID 36309171)
- RAC1 protein results in increased susceptibility to Doxorubicin (PMID 28710503)
- [Zoledronic Acid co-treated with Doxorubicin] results in decreased expression of RAP1A protein modified form (PMID 19789217)
- [Doxorubicin co-treated with Folic Acid] results in increased expression of RBM12B2 mRNA (PMID 28608983)
- 3,3'-diindolylmethane inhibits the reaction [Doxorubicin results in increased activity of RELA protein] (PMID 38327044)
- Doxorubicin promotes the reaction [RELA protein binds to TRP53 protein] (PMID 24586632)
- indole-3-carbinol inhibits the reaction [Doxorubicin results in increased expression of RELA protein] (PMID 29775573)
